MNXR108695: alpha(omega)-dicarboxylic acid:CoA ligase (AMP-forming)

Reaction: diphosphate (MNXM11) + AMP (MNXM728294) + omega-Carboxyacyl-CoA (MNXM732246) = 3 H(+) (MNXM1) + ATP (MNXM3) + CoA (MNXM727276) + alpha,omega-dicarboxylic acid (MNXM735804)
Mass and charge balanced.
EC numbers: 6.2.1.23 (dicarboxylate--CoA ligase)

The same reaction in each source database:
- KEGG R04157 (alpha(omega)-dicarboxylic acid:CoA ligase (AMP-forming)): ATP + alpha,omega-Dicarboxylic acid + CoA <=> AMP + Diphosphate + omega-Carboxyacyl-CoA
